Text mining of the figure suggests these Mus musculus genes: Il1, Nlrp3, Cxcl16

Caption: Mechanistic diagram of the P2X7R-NLRP 3-IL-1β pathway regulates CXCL16 in podocyte injury
Paper: Inhibiting the P2X7R-NLRP3 inflammasome pathway regulates CXCL16 to alleviate podocyte injury in mice with adriamycin nephropathy. Yanji Zhu, et al. Sci Rep. 2026;16(NA). PMC13212586, F9
Pathway figure: Inhibiting the P2X7R-NLRP3 inflammasome pathway regulates CXCL16 to alleviate podocyte injury in mice with adriamycin nephropathy
